MNXR163852: reaction in the MetaNetX namespace

Reaction: Roquefortine F (MNXM1100400) + [Reduced NADPH---hemoprotein reductase] (MNXM728239) + O2 (MNXM735438) = Neoxaline (MNXM1100741) + [Oxidized NADPH---hemoprotein reductase] (MNXM729103) + H2O (WATER)
Not balanced or not checked.
Compounds:
- Roquefortine F (MNXM1100400; keggC:C22171), C23H25N5O3, charge 0, SMILES C=CC(C)(C)C12CC3C(=O)N/C(=C/C4=CNC=N4)C(=O)N3C1N(OC)C1=CC=CC=C12
- [Reduced NADPH---hemoprotein reductase] (MNXM728239; keggC:C03024)
- O2 (MNXM735438; chebi:15379), O2, charge 0, SMILES O=O
- Neoxaline (MNXM1100741; keggC:C22172), C23H25N5O4, charge 0, SMILES C=CC(C)(C)C12CC(O)C(=O)N3/C(=C/C4=CNC=N4)C(=O)NC31N(OC)C1=CC=CC=C12
- [Oxidized NADPH---hemoprotein reductase] (MNXM729103; keggC:C03161)
- H2O (WATER; mnx:WATER), H2O, charge 0, SMILES [H]O[H]
EC numbers: 1.14.14.-

The same reaction in each source database:
- KEGG R12448: Roquefortine F + [Reduced NADPH---hemoprotein reductase] + Oxygen <=> Neoxaline + [Oxidized NADPH---hemoprotein reductase] + H2O
